Anticancer properties of glycyrrhizinic acid in cervical cancer models
Glycyrrhizinic Acid as an Antiviral and Anticancer Agent in the Treatment of Human Papillomavirus. Victoria Bravo, et al. J Pers Med. 2023 Dec;13(12). PMC10744776, F4

Anticancer properties of glycyrrhizinic acid in cervical cancer models. Gly inhibits the Notch signalling pathway, leading to reduced expression of Clicin D1, HES1, Bcl2, C-MYC, etc., and to an increase in the expression of Bad, Bax, p21, etc. As a result, Gly prevents the proliferation of cervical cancer cells, induces their apoptosis, and prevents epithelial–mesenchymal transition and cell migration. The proapototic action of Gly is mediated by both the intrinsic and extrinsic pathways. Gly also reduces the levels of the viral oncoproteins HPV-E6/E7, leading to an increase in p53. On the other hand, Gly directly inactivates HMGB1, thus preventing the increase in Treg cells and a decrease in pDCs in the tumour microenvironment, preventing evasion to the control of the immune system

Text mining of the figure suggests these Homo sapiens genes: FADD, HMGB1, CCND1, HES1, BCL2, BED, BAX, BAD, PDC, AN
